Reaction: UDPglucose + Apigenin-6-C-glucoside <-> UDP + Isovitexin 2''-O-beta-D-glucoside (SABIO-RK)